Organism: Homo sapiens
Source: UniProt location, location

Members (6):
1. CCDC65, CFAP47, CFAP70, DAW1, SSNA1, TPGS1

Category: Flagellum basal body